Organism: Paenibacillus sp. JDR-2
Source: RegPrecise 3
Regulator type: RNA regulatory element
Size: 1 genes in 1 operons
Method: comparative genomics reconstruction; positions are relative to the first gene's start codon

Regulated operons:
- Pjdr2_4149. Element: GCGAAATGCGATGAC... at -282 (score 119.8). Genes: Pjdr2_4149: GCN5-related N-acetyltransferase.

Regulon: T-box(Ile) regulon
Biological process: Amino acid metabolism
Effector: Ile-tRNA
Regulator family: RF00230
Regulog: T-box(Ile) - Bacillales
